IMP biosynthesis via salvage pathway in Methanopyrus kandleri (strain AV19 / DSM 6324 / JCM 9639 / NBRC 100938)

Class: Purine metabolism

Sub-pathway: IMP from hypoxanthine
Step 1 of 1: Hypoxanthine/guanine phosphoribosyltransferase, gene hpt (MK0610), UniProt Q8TXQ0, EC 2.4.2.8
  IMP + diphosphate = hypoxanthine + 5-phospho-alpha-D-ribose 1-diphosphate [RHEA:17973]
  GMP + diphosphate = guanine + 5-phospho-alpha-D-ribose 1-diphosphate [RHEA:25424]
  Location: Cytoplasm
  Function: Catalyzes a salvage reaction resulting in the formation of IMP that is energically less costly than de novo synthesis.
  Evidence for the pathway: by sequence model
